Organism: Escherichia coli K-12 MG1655
EC: 2.4.99.17
Location: Cytoplasm (Potential)
General function: Translation, ribosomal structure and biogenesis
Specific function: Transfers and isomerizes the ribose moiety from AdoMet to the 7-aminomethyl group of 7-deazaguanine (preQ1-tRNA) to give epoxyqueuosine (oQ-tRNA)

Reactions:
7-aminomethyl-7-deazaguanosine34 in tRNA + S-adenosyl-L-methionine => Hydrogen ion + L-Methionine + Adenine + epoxyqueuosine

Metabolites:
7-Aminomethyl-7-deazaguanosine; Adenine; epoxyqueuosine; Hydrogen ion; L-Methionine

Gene Ontology:
Function: catalytic activity; isomerase activity; transferase activity
Process: cellular macromolecule metabolic process; macromolecule metabolic process; metabolic process; ncRNA metabolic process; queuosine biosynthetic process; RNA metabolic process; tRNA metabolic process; tRNA modification; tRNA processing

References:
PMID 9278503, PMID 16738553, PMID 1706703, PMID 8347586, PMID 7849103, PMID 12731872

Protein: S-adenosylmethionine:tRNA ribosyltransferase-isomerase (queA, b0405, UniProt P0A7F9); also called Queuosine biosynthesis protein queA